# hsa-miR-4725-5p

Organism: Homo sapiens
Source: miRTarBase
Content: experimentally tested microRNA to target interactions; genes are those of the organism named

Weak evidence from HITS-CLIP, PMID 19536157 (4):
FBXO31 KCNJ6 MACROD2 IPPK

Weak evidence from HITS-CLIP, PMID 23313552 (6):
CENPL EXOSC2 MCTS1 OSMR PVR TRUB2

Weak evidence from HITS-CLIP, PMID 23824327 (12):
BORCS5, CCNG1, CHAF1B, DNASE1L3, ISM1, KLHDC8A, RESF1, RORA, SLC11A2, TMEM109, VAT1, ZMIZ2

Weak evidence from PAR-CLIP, HITS-CLIP, PMID 21572407 (1):
- IRGQ (immunity related GTPase Q)

Weak evidence from PAR-CLIP, PMID 20371350 (2):
PTMA, INSIG1

Weak evidence from PAR-CLIP, PMID 21572407 (13):
- ARHGAP18 (Rho GTPase activating protein 18)
- FUT1 (fucosyltransferase 1 (H blood group))
- MAPRE2 (microtubule associated protein RP/EB family member 2)
- MRPS10 (mitochondrial ribosomal protein S10)
- ORC1 (origin recognition complex subunit 1)
- PAICS (phosphoribosylaminoimidazole carboxylase and phosphoribosylaminoimidazolesuccinocarboxamide synthase)
- SESN2 (sestrin 2)
- SLC25A43 (solute carrier family 25 member 43)
- TP53RK (TP53 regulating kinase)
- UBE2G1 (ubiquitin conjugating enzyme E2 G1)
- WDR13 (WD repeat domain 13)
- YTHDF1 (YTH N6-methyladenosine RNA binding protein F1)
- ZNF280B (zinc finger protein 280B)

Weak evidence from PAR-CLIP, PMID 22100165 (5):
- FBXO40 (F-box protein 40)
- SEPTIN3 (septin 3)
- TMEM164 (transmembrane protein 164)
- TP53INP1 (tumor protein p53 inducible nuclear protein 1)
- ZNF623 (zinc finger protein 623)

Weak evidence from PAR-CLIP, PMID 22291592 (1):
- FLG2 (filaggrin 2)

Weak evidence from PAR-CLIP, PMID 23446348 (5):
CMPK1, CNOT6, MARCHF9, PDPK1, TFPI

Weak evidence from PAR-CLIP, PMID 23592263 (9):
- H3-3B (H3.3 histone B)
- NANOS1 (nanos C2HC-type zinc finger 1)
- NACC1 (nucleus accumbens associated 1)
- H3-5 (H3.5 histone)
- PRRT2 (proline rich transmembrane protein 2)
- AKT3 (AKT serine/threonine kinase 3)
- CTDNEP1 (CTD nuclear envelope phosphatase 1)
- POC1A (POC1 centriolar protein A)
- CCDC9B (coiled-coil domain containing 9B)

Weak evidence from PAR-CLIP, PMID 26701625 (4):
- FEM1A (fem-1 homolog A)
- COPZ1 (coat protein complex I subunit zeta 1)
- ZC3H4 (zinc finger CCCH-type containing 4)
- RHOA (ras homolog family member A)

Weak evidence from PAR-CLIP, PMID 27292025 (11):
MSN, RILPL1, LPIN3, SZT2, CARD8, C7, CCDC8, POFUT2, SH3TC2, QPCT, ANKMY1
